Mcm5: innate immunity interactions
Curated in InnateDB. Organism: Mus musculus.

Eed physically associates with Mcm5 (physical association). coimmunoprecipitation, stem cell, embryo, PMID 24457600